MNXR104351: L-serine transport via ABC system

Reaction: H(+) (MNXM1) [side 1] + ADP (MNXM40333) [side 1] + L-serine (MNXM737787) [side 1] + phosphate (MNXM9) [side 1] = ATP (MNXM3) [side 1] + L-serine (MNXM737787) [side 2] + H2O (WATER) [side 1]
Mass and charge balanced. Transport between compartments.
Compounds:
- H(+) (MNXM1; mnx:PROTON), H, charge 1, SMILES [H+]
- ADP (MNXM40333; chebi:456216), C10H12N5O10P2, charge -3, SMILES NC1=NC=NC2=C1N=CN2[C@@H]1O[C@H](COP(=O)([O-])OP(=O)([O-])[O-])[C@@H](O)[C@H]1O
- L-serine (MNXM737787; chebi:33384), C3H7NO3, charge 0, SMILES [NH3+][C@@H](CO)C(=O)[O-]
- phosphate (MNXM9; chebi:43474), HO4P, charge -2, SMILES [H]OP(=O)([O-])[O-]
- ATP (MNXM3; chebi:30616), C10H12N5O13P3, charge -4, SMILES NC1=NC=NC2=C1N=CN2[C@@H]1O[C@H](COP(=O)([O-])OP(=O)([O-])OP(=O)([O-])[O-])[C@@H](O)[C@H]1O
- H2O (WATER; mnx:WATER), H2O, charge 0, SMILES [H]O[H]
EC numbers: 3.6.3.21 (Transferred entry: 7.4.2.1)

The same reaction in each source database:
- BiGG SERabc (L-serine transport via ABC system): ADP C10H12N5O10P2 [cytosol] + H+ [cytosol] + Phosphate [cytosol] + L-Serine [cytosol] = ATP C10H12N5O13P3 [cytosol] + H2O H2O [cytosol] + L-Serine [extracellular]
- BiGG SERabcpp (L-serine transport via ABC system (periplasm)): ADP C10H12N5O10P2 [cytosol] + H+ [cytosol] + Phosphate [cytosol] + L-Serine [cytosol] = ATP C10H12N5O13P3 [cytosol] + H2O H2O [cytosol] + L-Serine [periplasm]
- ModelSEED rxn10883 (ATP phosphohydrolase (polar-amino-acid-importing); 3.6.3.21-RXN.ce.metaexp.SER_SER; L-serine transport via ABC system; histidine permease; polar-amino-acid-transporting ATPase): H2O [inside] + ATP [inside] + L-Serine [outside] = ADP [inside] + Phosphate [inside] + L-Serine [inside] + H+ [inside]
